oxepinamide F biosynthetic gene cluster from Aspergillus ustus (MIBiG BGC0002208)

Organism: Aspergillus ustus (NCBI taxon 40382)
Biosynthetic class: NRPS, Type I
Locus: JOMC01000153.1, positions 1113-31365
Annotation: completeness unknown, quality questionable.

Compounds
- oxepinamide F: SMILES CC[C@H](C)C1=C2N=C3OC=CC=C[C@]3(OC)C(=O)N2[C@@H](CC2=CC=CC=C2)C(=O)N1; database ids npatlas:NPA010066, pubchem:51003508

Genes, in cluster order
- HK57_00060 (KIA75453.1): O-methyltransferase. predicted role: biosynthetic, additional
- HK57_00061 (KIA75454.1): hypothetical protein
- HK57_00062 (KIA75455.1): MFS toxin efflux pump. predicted role: transport
- HK57_00063 (KIA75456.1): MAK1-like monooxygenase. predicted role: other
- HK57_00064 (KIA75457.1): CND5p. predicted role: biosynthetic, additional; domains p450
- HK57_00065 (KIA75458.1): hypothetical protein. predicted role: biosynthetic; domain order AMP-binding - PCP - Condensation_DCL - AMP-binding - PCP - Epimerization - Condensation_DCL - AMP-binding - PCP - Condensation_DCL

References: PMID 33004788, doi:10.1038/s41467-020-18713-0